Organism: Mus musculus
Source: miRTarBase
Content: experimentally tested microRNA to target interactions; genes are those of the organism named

Weak evidence from HITS-CLIP聽, PMID 24038734 (2):
Ankrd69, Ptpn3

microRNA: hsa-miR-4710
